Possible Homo sapiens genes, matched automatically to the figure's text: ACD, AN, ATG13, ATG14

Caption: Metabolic pathway map of Parachlorella kessleri. The metabolic network was reconstructed based on KEGG pathway analysis. Transcriptome analysis under ±sulfur conditions is shown near the pathway as a heat map. The left heat map shows RPKM values. The right heat map shows fold changes in transcript levels relative to 2-day-old TAP culture. If the enzyme is constructed from several subunits, the transcript levels are indicated for each subunit within the heat map, as shown in a small separate box. Color legends are shown at the bottom right of the map. Gene abbreviations are as in Additional file
Paper: Highly efficient lipid production in the green alga Parachlorella kessleri: draft genome and transcriptome endorsed by whole-cell 3D ultrastructure. Shuhei Ota, et al. Biotechnol Biofuels. 2016;9:13. PMC4724957, Fig. 3
Pathway figure: Metabolic pathway map of Parachlorella kessleri
